D-erythronate degradation II (MetaCyc pathway; reactions matched in BKMS-react)

1. D-erythronate + NAD+ = 2-dehydro-D-erythronate + NADH + H+
   enzyme: D-erythronate 2-dehydrogenase (EC 1.1.1.410)
   note: natural substrates
   ids: MetaCyc RXN-18591; BRENDA BR52025
2. 2-dehydro-D-erythronate = 3-dehydro-D-erythronate
   enzyme: 2-dehydrotetronate isomerase (EC 5.3.1.35) [Escherichia coli K-12 otnI]
   note: natural substrates
   ids: MetaCyc RXN-18593; BRENDA BR52073
3. ATP + 3-dehydro-D-erythronate = ADP + 3-dehydro-4-phospho-D-erythronate
   enzyme: 3-dehydrotetronate 4-kinase (EC 2.7.1.217) [Escherichia coli K-12 otnK]
   note: natural substrates
   ids: MetaCyc RXN-18594; BRENDA BR52064
4. 3-dehydro-4-phospho-D-erythronate = glycerone phosphate + CO2
   enzyme: 4-phospho-D-threonate 3-dehydrogenase (EC 1.1.1.408); 4-phospho-D-erythronate 3-dehydrogenase (EC 1.1.1.409); 3-dehydro-4-phosphotetronate decarboxylase (EC 4.1.1.104) [Escherichia coli K-12 otnC]
   note: natural substrates
   ids: MetaCyc RXN-18588,RXN-18589; BRENDA BR52021,BR52024
Gene names in square brackets are Swiss-Prot proteins with that EC number.